SynGO synapse annotation of Nptn
Organism: Rattus norvegicus
Type: Gene Ontology causal activity model
Rationale: Antibodies against np65 and recombinant neuroplastin extracellular domains prevent maintenance of LTP at CA1 synapses in hippocampal slices (fig. 4, table 1). Homophilic interaction in trans is shown in heterologous cells (fig. 5) 67/12/2016 Pim: - Figure 5 shows trans-interaction between recombinant np65/55 proteins in homophilic aggregation assay with microspheres. This would support a inference to pre-2-post-synapse adhesion when combined with evidence on localization to "presynaptic membrane" and "postsynaptic membrane". - regulation of synaptic transmission is shown with LTP experiments (Fig.4). A "signaling" role that underlies the effect of NP interference is **inferred** from the established role NP initiating intracellular signaling cascades in the synapse (PMID:25040546 - Review describing potential signaling pathways in transsynaptic signaling via NPs). Experimental description: Fig.4: "LTP experiments were performed on transverse slices (400 μm) of the right hippocampus from 8-wk-old male **Wistar rats**, strain Shoe..." Fig.5: species is not relevant because these are heterologous cells.
Gene products: Nptn

Annotated activities:
1. activity of Nptn [PMID 10759566]
   part of: trans-synaptic signaling by trans-synaptic complex, modulating synaptic transmission (occurs in Schaffer collateral - CA1 synapse) [PMID 10759566]